Gro-inhibited (GINsim logical model, repository ozlembahar/devo-logic)

Publication: PMID 7559490, PMID 9182757, PMID 9809073, PMID 8033205, PMID 8047146

Four activating ligands, Spitz, Keren, Gurken and Vein have been identified for drosophila EGF 
receptors, called DER. Spitz (SPI) is the major ligand and is involved in most situations where the pathway is activated. Keren plays a minor, redundant role, while Gurken is used exclusively during oogenesis. 
These ligands are produced as inactive transmembrane precursors, which are retained in the 
endoplasmic reticulum and needed to processed by the chaperone protein Star. Processed ligands are directed into another compartment where they encounter Rhomboid (RHO) serine proteases, which cleave the ligand precursors within the transmembrane domain to release the active, secreted ligand form. RHO also cleaves and inactivates Star, attenuating the level of cleaved ligand that is produced. The fourth ligand, Vein, is produced as a secreted molecule, which is a weaker activating ligand used either to enhance signalling by other ligands or in specific situations such as muscle patterning. Binding of ligands to DER leads to dimerization and triggering of the canonical DRK/SOS/RAS/RAF/DSOR1/Rolled pathway. DRK(SH2-domain-containing protein) recruits SOS (Son of sevenless, a guanine nucleotide exchange factor) to catalyze the exchange of RAS bound GDP for GTP exchange, thereby activating RAS. RAS then promotes the activation of RAF, leading to DSOR1 activation, and eventually to Rolled (RL) activation. RL inactivates transcriptional co-repressors, such as Aop, and activates transcription factors, such as Pointed (PNT) (O'Neill et al., 1994; Brunner et al., 1994). The transcriptional activator PNT is a the major effector of the pathway. The protein Anterior open (AOP) is a constitutive repressor, which competes for PNT binding sites and can be removed from the nucleus and degraded upon phosphorylation by MAP kinases. 
AOS (Argos), STY (Sprouty) and KEK (Kekkon) are inducible repressive elements involved in 
negative feedbacks. AOS is a secreted molecule, which sequesters the ligand SPI (Spitz). STY acts downstream of DER, but upstream of RAS and RAF, by recruiting GAP1 and blocking the ability of DRK to bind to its positive effector. KEK is a transmembrane protein forming a non-functional heterodimer with the receptor. 
Constitutively expressed, CBL (E3 ligase) modulates DER signalling by recognizing activated, 
internalized receptor molecules and inducing their ubiquitination and degradation. CBL may also enhance the endocytosis of DER, following ligand binding. Modulation of DER signalling by CBL has been reported only in the follicle cells, which receive the Gurken signal from the oocyte (Levkowitz et al., 1999; Yokouchi et al., 1999; Waterman et al., 2000; Pai et al., 2000). 
Our logical model represents a cell receiving different combinations of ligands binding (SPI or Vein or both) and express/receive different levels of inhibitory inputs (Aos, Sty, Cbl, Kek). The 
signalling pathway is characterized by no signalling, medium or high signalling process designed by multi-valued nodes. 
We consider five main wild-type cellular situations: 
i. Cells secreting ligands but lacking Der activation (inhibition of Der), leading to no 
signalling. 
ii. Cells receiving medium signal with SPI expressed at level 1 and/or Vein expressed also at 
level 1, leading to medium signalling. 
iii. Cells receiving SPI at level of expression 1 (and/or Vein expressed at level 1) and in 
presence of an inhibitor (e.g. STY, AOS, or KEK), leading to no signalling. 
iv. Cells receiving SPI at level of expression 2 in the absence of inhibitors, leading to high 
signalling. 
v. Cells receiving SPI at level of expression 2 (and/or Vein expressed at level 1) in presence of 
an inhibitor (e.g. STY, AOS, or KEK,...), leading only to medium signalling.


Species
- Spitz: symbol Spi; levels 0-1; fixed. The primary DER activating ligand is SPI (Spitz). SPI is responsible for DER activation in most tissues.  SPI is produced as an inactive membrane precursor and is ubiquitously expressed. The active secreted form of Spitz is produced by tightly regulated cleavage of the membrane-bound precursor.Even when expressed at high levels, the precursor form is inactive. The spatial and temporal pattern of DER activation thus depends on the regulated processing of SPI. SPI precursor is normally retained in the endoplasmic reticulum, before trafficking from the endoplasmic reticulum to the Golgi compartme
- Vein: symbol Vn; levels 0-1; fixed. VN (Vein) is a secreted ligand with relatively weak activation capacity, used in tissues where low activation  levels are required. Vein is expressed in a highly dynamic pattern in the embryo and larval imaginal discs (Golembo et al., 1999; Reich et al., 2002; Shiloh et al., 2003). Analysis of vein loss-of-function phenotypes reveals two  different modes of activity. Vein functioning independently of Spi. For example, in the embryo, the migrating muscle fibers approach the ectodermal muscle attachment (EMA) cells, produce Vein, and activate DER on the EMA cells. Vein functions in synergy with
- Epidermal growth factor receptor: symbol Egfr; levels 0-1. DER (Drosophila Epidermal growth factor Receptor homolog), has been shown to fulfill multiple roles during  development. In the embryo, it plays a role in the establishment of ventral ectodermal fates and differentiation of the midline glial cells (Raz and Shilo, 1991, 1992), Malpighian tubule development (Baumann and Skaer, 1993), germ-band retraction, and head development (Schejter and Shilo, 1989; Clifford and Schiipbach 1990).  During imaginal disc development, DER was shown to be essential for the proliferation of disc cells (Clifford and  Schfpbach, 1990), vein and bristle formation in t
- Rolled or MAPK, dpERK: symbol Rl; levels 0-1. Rolled (RL) is essential to the proper functioning of the RAS signalling pathway. After phosphorylation by  DSOR1 and translocation in the nucleus, RL phosphorylates PNT, enabling it to activate pathway target genes.   Cells with a loss of function in rolled, as expected, produce the same cell-death phenotype as seen in an EGF loss of function [43]
- anterior open, yan: symbol Aop; levels 0-2
- Pointed: symbol Pnt; levels 0-1
- ind: levels 0-1
- vnd: levels 0-1. ﻿We find that in vnd embryos, intermediate column markers are ectopically expressed in the ventral column. Ind is detected in both ventral and intermediate column neuroectoderm (Fig. 3B; Table 1) and neuroblasts (Fig. 3E; Table 1), although because some ventral neuroblasts do not form in vnd embryos, the intermediate column neu- roblasts often shift to a more ventral position (Fig. 3E). The intermediate column marker Huckebein is also de- tected in both the ventral and intermediate columns of row 3 neuroectoderm (Fig. 3H; Table 1) and neuroblasts (13% in the ventral column; n = 311 hemisegment
- msh: levels 0-1. ﻿where the msh domain is patterned due to repression of dpp  ﻿Strong repression of ind in dorsal neuro- ectodermal cells near the epidermal source of Dpp relieves Ind-dependent repression ofmsh in adorsal-most stripe ofneuroectodermal cells. Con- sistent with these genetic findings, biochemical studies have identified SEs mediating BMP re- pression in cis-regulatory modules (CRMs) of the msh versus ind genes. Mad/Med/Shn complexes bind with higher affinity to an SE site in the ind CRM than to those in the msh CRM (37). This difference in binding affinities is relevant in vivo because replacing
- Aos: levels 0-1; fixed
- pGro: levels 0-1
- Gro: levels 0-1

Logical rules
- Epidermal growth factor receptor: level 1 if (Spi or Vn) and not Aos; otherwise 0
   inputs: Aos (inhibits), Vein (activates), Spitz (activates)
   PMID 2515109, PMID 1820687, PMID 1576953, PMID 18369317
- Rolled or MAPK, dpERK: level 1 if Egfr; otherwise 0
   inputs: Epidermal growth factor receptor (activates)
   PMID 16600911
- anterior open, yan: level 1 if not Rl; otherwise 0
   inputs: Rolled or MAPK, dpERK (inhibits)
- Pointed: level 1 if Rl; otherwise 0
   inputs: Rolled or MAPK, dpERK (activates)
- ind: level 1 if not vnd and not Gro; otherwise 0
   inputs: vnd (inhibits), Gro (inhibits)
- vnd: level 1 if Pnt and not ind; otherwise 0
   inputs: Pointed (activates), ind (inhibits)
- msh: level 1 if not vnd and not ind; otherwise 0
   inputs: vnd (inhibits), ind (inhibits)
- pGro: level 1 if Rl or pGro; otherwise 0
   inputs: pGro (activates), Rolled or MAPK, dpERK (activates)
- Gro: level 1 if not pGro; otherwise 0
   inputs: pGro (inhibits)